A drug

Properties
- Formula: C20H28FN3O3. 2HCl
- Exact mass: 449.1648
- Mol weight: 450.37

Efficacy
- Antidiabetic, Dipeptidyl peptidase-4 (DPP-4) inhibitor

Targets
- DPP4 (CD26)

Pathways of the targets
- Protein digestion and absorption (hsa04974)

Class
- Antidiabetic agent
- DG02044  Hypoglycemic agent
- DG01601  DPP-4 inhibitor

This drug is Carmegliptin dihydrochloride (USAN).
KEGG drug D09326

Classification
- Drug groups > Antidiabetic agent > DG02044  Hypoglycemic agent > DG01601  DPP-4 inhibitor > DG01281  Carmegliptin
- Target-based classification of drugs > Peptidases and inhibitors > Serine peptidases > Prolyl oligopeptidase family > DPP4 (CD26)

Comment
- Treatment of type 2 diabetes
- Chemical structure group: DG01281

Cross-references
- CAS: 813452-14-1
- PubChem: 96026006
- LigandBox: D09326
